Caption: Arsenate (As5+) is reduced by As5+ reductase with glutathione (GSH) to yield arsenite (As3+) and glutathione disulfide (GSSG). As3+ is converted to pentavalent monomethylarsonic acid (MMA5+), a reaction catalyzed by arsenic-3-methyltransferase (AS3MT), with Sadenosylmethione (SAM) serving as the methyl donor; in the process, SAM is hydrolyzed to Sadenosyl homocysteine (SAH). After the reduction of MMA5+ to MMA3+, a second methylation step result in the synthesis of dimethylarsinic acid (DMA5+), and then it is reduced to DMA3+.
Paper: Arsenic Toxicity in Male Reproduction and Development. Yoon-Jae Kim, et al. Dev Reprod. 2015 Dec;19(4):167-180. PMC4786478, F1
Pathway figure: Metabolic pathway of inorganic arsenic
